Possible Homo sapiens genes, matched automatically to the figure's text: NPR2, FSHR, EGFR, EREG, AREG, RHOA, CDH2, FGF10, CDH1

Caption: Hypothetical model of the FGF10/SCD/Oleic acid induced actions at the level of the cumulus-oocyte-complex and the effect on TZP dynamics. FGF10 induces SCD activation and the formation of oleic acid, which results in a downregulation of FSHR and activates the pERK1/2 pathway via increased expression of AREG/EREG. FSH signaling causes MLC phosphorylation more directly through either PLC/IP3/CAM or via RhoA activation through AKT/PI3K [1], with both pathways promoting actin reorganization [2]. Increased cAMP and cGMP intracellular levels resulting from FSHR and NPR2 (NPPC receptor) activation, respectively, inhibit RhoA/MLC, promoting actin stabilization [3]. FSH transactivates EGFR via SRC tyrosine kinases (SFK) [4], leading to ERK1/2 phosphorylation that promotes TZP detachment through N-cadherin/E-cadherin disruption [5], and actin contraction through ARP2/3-induced filament branching [6]. FSH indirectly promotes EGFR canonical activation via cAMP/PKA-mediated stimulation of AREG and EREG expression [7], amplifying ERK1/2 signaling and its effects on TZP dynamics. AKT, AKT serine/threonine kinase; AREG, amphiregulin; ARP, actin-related protein; CAM, calmodulin; cGMP, cyclic guanosine monophosphate; EGFR, epidermal growth factor receptor; EREG, epiregulin; ERK, extracellular signal-regulated kinase; FSHR, FSH receptor; IP3, inositol triphosphate; MLC, myosin light chain; NPPC, natriuretic peptide C; NPR2, natriuretic peptide receptor 2; PI3K, phosphoinositide-3 kinase; PKA, protein kinase A; PLC, protein kinase C; TZP, transzonal projections. Figure and legend text adapted from Buratini et al. (2022)
Paper: Metabolic and endocrinologic interplay in the peri-ovulatory follicle to support the cumulus-oocyte-complex towards full competence. Hilde Aardema, et al. Anim Reprod. 2025 Aug 18;22(3). PMC12419252, F3
Pathway figure: Metabolic and endocrinologic interplay in the peri-ovulatory follicle to support the cumulus-oocyte-complex towards full competence
